MNXR166806: cardiolipin synthase (CMP-forming)

Reaction: CMP + H(+) + a cardiolipin = a CDP-1,2-diacyl-sn-glycerol + a 1,2-diacyl-sn-glycero-3-phospho-(1'-sn-glycerol)
Mass and charge balanced.
Compounds:
- CMP (MNXM1103302; chebi:60377), C9H12N3O8P, charge -2, SMILES NC1=NC(=O)N([C@@H]2O[C@H](COP(=O)([O-])[O-])[C@@H](O)[C@H]2O)C=C1
- H(+) (MNXM1; mnx:PROTON), H, charge 1, SMILES [H+]
- a cardiolipin (MNXM731149; chebi:62237), C13H16O17P2*4, charge -2, SMILES [*]C(=O)OC[C@H](COP(=O)([O-])OCC(O)COP(=O)([O-])OC[C@@H](COC([*])=O)OC([*])=O)OC([*])=O
- a CDP-1,2-diacyl-sn-glycerol (MNXM1363934; chebi:58332), C14H17N3O15P2*2, charge -2, SMILES [*]C(=O)OC[C@H](COP(=O)([O-])OP(=O)([O-])OC[C@H]1O[C@@H](N2C=CC(N)=NC2=O)[C@H](O)[C@@H]1O)OC([*])=O
- a 1,2-diacyl-sn-glycero-3-phospho-(1'-sn-glycerol) (MNXM1364377; chebi:64716), C8H12O10P*2, charge -1, SMILES [*]C(=O)OC[C@H](COP(=O)([O-])OC[C@@H](O)CO)OC([*])=O
EC numbers: 2.7.8.41 (cardiolipin synthase (CMP-forming))

The same reaction in each source database:
- Rhea 32931: a CDP-1,2-diacyl-sn-glycerol + a 1,2-diacyl-sn-glycero-3-phospho-(1'-sn-glycerol) = a cardiolipin + CMP + H(+)
